Threonine biosynthesis in Acetobacter fabarum
Subsystem of Ankrah2021 - Genome scale metabolic model of Drosophila gut microbe Acetobacter fabarum (BioModels MODEL2002040002), a genome-scale metabolic model of Acetobacter fabarum. It holds 4 reactions and 3 genes.

reaction | equation | compartment | EC | gene rule | PMID
Homoserine dehydrogenase (NADPH) | L-Aspartate 4-semialdehyde + H+ + NADPH -> L-Homoserine + NADP+ | cytoplasm | 1.1.1.3 | HK20_05060 | -
Homoserine kinase | ATP + L-Homoserine -> ADP + H+ + O-Phospho-L-homoserine | cytoplasm | 2.7.1.39 | HK20_12745 | -
Threonine synthase | H2O + O-Phospho-L-homoserine -> Phosphate + L-Threonine | cytoplasm | 4.2.3.1 | HK20_11440 | -
Homoserine dehydrogenase  NADH   irreversible | L-Aspartate 4-semialdehyde + H+ + NADH -> L-Homoserine + NAD+ | cytoplasm | 1.1.1.3 | HK20_05060 | -